SPO14, phospholipase D (Saccharomyces cerevisiae S288c)
=======================================================

Lipid-related gene in the LIPID MAPS Proteome Database (LMP007464). Gene ID 853902. UniProt P36126.

Synonyms: PLD1
EC Number: 3.1.4.4
Catalytic Activity: A phosphatidylcholine + H(2)O = choline + a phosphatidate.
Enzyme Regulation: Activity is dependent of phosphatidylinositol 4,5-bisphosphate and the regulator SRF1. Inhibited by magnesium
Enzyme Regulation: Activity is dependent of phosphatidylinositol 4,5-bisphosphate and the regulator SRF1. Inhibited by magnesium. {ECO:0000269 PubMed:21347278}.
Function: Required for meiosis and spore formation. Seems to be involved in the coordinate induction of late meiotic events. PLD activity is induced under sporulation conditions and seems to be necessary to complete the meiotic cycle, but not for vegetative cell growth. {ECO:0000269 PubMed:1582554, ECO:0000269 PubMed:21347278}.
Similarity: Belongs to the phospholipase D family
Similarity: Belongs to the phospholipase D family. {ECO:0000305}.
Similarity: Contains 1 PH domain
Similarity: Contains 1 PH domain. {ECO:0000305}.
Similarity: Contains 1 PX (phox homology) domain
Similarity: Contains 1 PX (phox homology) domain. {ECO:0000305}.
Similarity: Contains 2 PLD phosphodiesterase domains
Similarity: Contains 2 PLD phosphodiesterase domains. {ECO:0000255 PROSITE-ProRule:PRU00153}.
Subunit: Interacts with SRF1
Subunit: Interacts with SRF1. {ECO:0000269 PubMed:21347278}.
KEGG pathways: Endocytosis; Ether lipid metabolism; Glycerophospholipid metabolism; Metabolic pathways
BioCyc pathways: choline biosynthesis; Y-1phospholipids degradation
Reactome pathways: Fcgamma receptor (FCGR) dependent phagocytosis; Glycerophospholipid biosynthesis; Immune System; Innate Immune System; Metabolism; Metabolism of lipids and lipoproteins; Phospholipid metabolism; Role of phospholipids in phagocytosis; Synthesis of PA; Synthesis of PG
GO function: N-acylphosphatidylethanolamine-specific phospholipase D activity (IEA); phosphatidylinositol-3-phosphate binding (IDA); phospholipase D activity (IDA)
GO process: ascospore-type prospore assembly (IMP); cell morphogenesis involved in conjugation with cellular fusion (IMP); exocytosis (IGI); lipid catabolic process (IEA); meiotic nuclear division (IEA); phospholipid metabolic process (IDA)
GO component: endosome (IDA); nucleus (IDA); prospore membrane (IDA)
Domains: Phospholipase D family; Phospholipase D, eukaryota; Phospholipase D/Transphosphatidylase; Phox homologous domain; Pleckstrin homology domain